# precondylocarpine acetate:NADP+ oxidoreductase
KEGG reaction R13345

Equation
Dihydroprecondylocarpine acetate + NADP+ <=> Precondylocarpine acetate + NADPH + H+

Compounds
NADPH (C00005, C21H30N7O17P3)
NADP+ (C00006, C21H29N7O17P3)
H+ (C00080, H)
Precondylocarpine acetate (C22934, C23H27N2O4)
Dihydroprecondylocarpine acetate (C22935, C23H29N2O4)

Substrate-product pairs
Precondylocarpine acetate / Dihydroprecondylocarpine acetate (RC03592)

Pathways
Indole alkaloid biosynthesis (map00901)
Metabolic pathways (map01100)
Biosynthesis of secondary metabolites (map01110)

Modules
Vinblastine biosynthesis, geissoschizine => vinblastine (M00965)

Enzymes
precondylocarpine acetate reductase (EC 1.3.1.128)

Orthologs
dihydroprecondylocarpine acetate synthase (DPAS, K27793)

References
Zhang J et al. A microbial supply chain for production of the anti-cancer drug vinblastine. Nature 609:341-347 (2022) PMID:36045295
